MNXR180021: glycosyl transferase family 1 protein

Reaction: GDP + (GlcNAc)2(Man)5(PP-Dol)1 = GDP-alpha-D-mannose + (GlcNAc)2(Man)4(PP-Dol)1
Not balanced or not checked.
EC numbers: 2.4.1.131 (GDP-Man:Man3GlcNAc2-PP-dolichol alpha-1,2-mannosyltransferase)

The same reaction in each source database:
- ModelSEED rxn31715 (glycosyl transferase family 1 protein; R06128_c): GDP-mannose + (GlcNAc)2(Man)4(PP-Dol)1 = GDP + (GlcNAc)2(Man)5(PP-Dol)1
